# HMX1
Organism: Homo sapiens
Identifier: Q9NP08
Protein name: Homeobox protein HMX1

Regulation collected from pathway and interaction resources:
1. hsa-miR-204-5p targets the mRNA of HMX1 [miRTarBase; PMID 24641951]
2. hsa-miR-211 targets the mRNA of HMX1 [miRTarBase; PMID 24641951]

Intercellular roles and location: intracellular, transmembrane